# Targets of NHP6A

Organism: Saccharomyces cerevisiae S288C
Source: Saccharomyces Genome Database

Targets (36):
- AKL1 (YBR059C), serine/threonine protein kinase AKL1: chromatin immunoprecipitation-chip, cellular response to heat
- YBR071W, uncharacterized protein: chromatin immunoprecipitation-chip, cellular response to heat
- HSP26 (YBR072W), chaperone protein HSP26: chromatin immunoprecipitation-chip, cellular response to heat
- YBR085C-A, uncharacterized protein: chromatin immunoprecipitation-chip, cellular response to heat
- PTC4 (YBR125C), type 2C protein phosphatase PTC4: chromatin immunoprecipitation-chip, cellular response to heat
- ATG42 (YBR139W), carboxypeptidase C: chromatin immunoprecipitation-chip, cellular response to heat
- RSM10 (YDR041W), mitochondrial 37S ribosomal protein uS10m RSM10: chromatin immunoprecipitation-chip, cellular response to heat
- TPS2 (YDR074W), trehalose-phosphatase TPS2: chromatin immunoprecipitation-chip, cellular response to heat
- MOT2 (YER068W), CCR4-NOT core ubiquitin-protein ligase subunit MOT2: chromatin immunoprecipitation-chip, cellular response to heat
- RTT105 (YER104W), Rtt105p: chromatin immunoprecipitation-chip, cellular response to heat
- SCC4 (YER147C), cohesin-loading factor complex subunit SCC4: chromatin immunoprecipitation-chip, cellular response to heat
- TIP20 (YGL145W), Tip20p: chromatin immunoprecipitation-chip, cellular response to heat
- MTL1 (YGR023W), Mtl1p: chromatin immunoprecipitation-chip, cellular response to heat
- BTN2 (YGR142W), Btn2p: chromatin immunoprecipitation-chip, cellular response to heat
- TDA10 (YGR205W), putative ATP-dependent kinase: chromatin immunoprecipitation-chip, cellular response to heat
- RTC3 (YHR087W), Rtc3p: chromatin immunoprecipitation-chip, cellular response to heat
- RPF1 (YHR088W), rRNA-binding ribosome biosynthesis protein RPF1: chromatin immunoprecipitation-chip, cellular response to heat
- HCA4 (YJL033W), RNA-dependent ATPase HCA4: chromatin immunoprecipitation-chip, cellular response to heat
- RSM7 (YJR113C), mitochondrial 37S ribosomal protein uS7m RSM7: chromatin immunoprecipitation-chip, cellular response to heat
- TUL1 (YKL034W), ubiquitin-protein ligase TUL1: chromatin immunoprecipitation-chip, cellular response to heat
- AIM26 (YKL037W), Aim26p: chromatin immunoprecipitation-chip, cellular response to heat
- ANR2 (YKL047W), Anr2p: chromatin immunoprecipitation-chip, cellular response to heat
- XDJ1 (YLR090W), Xdj1p: chromatin immunoprecipitation-chip, cellular response to heat
- GID11 (YLR149C), Gid11p: chromatin immunoprecipitation-chip, cellular response to heat
- YLR152C, uncharacterized protein: chromatin immunoprecipitation-chip, cellular response to heat
- UPS2 (YLR168C), Ups2p: chromatin immunoprecipitation-chip, cellular response to heat
- YLR257W, uncharacterized protein: chromatin immunoprecipitation-chip, cellular response to heat
- GSY2 (YLR258W), glycogen (starch) synthase GSY2: chromatin immunoprecipitation-chip, cellular response to heat
- PGM2 (YMR105C), phosphoglucomutase PGM2: chromatin immunoprecipitation-chip, cellular response to heat
- ASI3 (YNL008C), putative ubiquitin-protein ligase ASI3: chromatin immunoprecipitation-chip, cellular response to heat
- KRI1 (YNL308C), Kri1p: chromatin immunoprecipitation-chip, cellular response to heat
- RAS1 (YOR101W), Ras family GTPase RAS1: chromatin immunoprecipitation-chip, cellular response to heat
- LGE1 (YPL055C), Lge1p: chromatin immunoprecipitation-chip, cellular response to heat
- HSP82 (YPL240C), Hsp90 family chaperone HSP82: chromatin immunoprecipitation-chip, cellular response to heat
- CIN2 (YPL241C), GTPase-activating protein CIN2: chromatin immunoprecipitation-chip, cellular response to heat
- GPH1 (YPR160W), glycogen phosphorylase: chromatin immunoprecipitation-chip, cellular response to heat

Regulator gene: YPR052C, high-mobility group nucleosome-binding protein
